Reaction: (15Z)-tetracosenoate (MNXM1108399) [side 1] = (15Z)-tetracosenoate (MNXM1108399) [side 2]
Mass and charge balanced. Transport between compartments.

The same reaction in each source database:
- BiGG: Nervonic acid [model boundary] = Nervonic acid [extracellular]
- BiGG: Nervonic acid [cytosol] = Nervonic acid [extracellular]
- VMH: nervonate [cytosol] => nervonate [extracellular]
- VMH: nervonate [lysosome] => nervonate [cytosol]

Names: Nervonic acid exchange; Fatty acid transport via diffusion

Source identifiers: BiGG EX_nrvnc_e, BiGG NRVNCt, VMH CE2513td, VMH HMR_9784
MetaNetX MNXR102024
